pyruvate decarboxylation to acetyl CoA I

Organism: Escherichia coli K-12 MG1655
Source: EcoCyc 27.1

Identifier: PYRUVDEHYD-PWY
Synonyms: pyruvate dehydrogenase complex; acetyl-CoA biosynthesis I (pyruvate dehydrogenase complex); pyruvic acid decarboxylation to acetyl CoA; pyruvate dehydrogenase system
Pathway class: Acetyl-CoA Biosynthesis; Carboxylates Degradation
Linked pathways: pyruvate -> glycolysis I (from glucose 6-phosphate)
Evidence: experimental
References: PMID 9655933, 12795594, 12411477

Summary:
This multi-enzyme complex, which consists of 24 subunits of pyruvate dehydrogenase, 24 subunits of lipoate acetyltransferase, and 12 subunits of dihydrolipoate dehydrogenase, catalyzes three reactions, which constitute a cycle. The complex contains a lipoyl active site in the form of lipoyllysine, as well as a thiamin diphosphate. 

The net consequence of the cycle, in addition to reducing NAD+, is the conversion of pyruvate into acetyl-CoA and CO2, a key reaction of central metabolism because it links glycolysis I, which generates pyruvate, to the TCA cycle, into which the acetyl-CoA flows.

During aerobic growth the cycle is an essential source of acetyl-CoA to feed the TCA cycle and thereby to satisfy the cellular requirements for the precursor metabolites it forms. Mutant strains defective in the complex require an exogenous source of acetate to meet this requirement, but anaerobically such mutants grow without exogenous acetate because under such conditions, pyruvate formate lyase generates acetyl-CoA from pyruvate. Mutant strains lacking pyruvate formate lyase have the reverse phenotype. They require acetate for anaerobic but not for aerobic growth. 

Review: Clark, D.P. and John E. Cronan. EcoSal Module 3.4.4

Reactions in order:
1. coenzyme A + a [pyruvate dehydrogenase E2 protein] N6-S-acetyldihydrolipoyl-L-lysine => acetyl-CoA + a [pyruvate dehydrogenase E2 protein] N6-dihydrolipoyl-L-lysine (EC 2.3.1.12; RXN0-1133)
   enzyme: lipoate acetyltransferase, encoded by aceF (b0115); evidence: experimental, PMID 1445221
   follows step 3
2. a [pyruvate dehydrogenase E2 protein] N6-dihydrolipoyl-L-lysine + NAD+ => a [pyruvate dehydrogenase E2 protein] N6-lipoyl-L-lysine + NADH + H+ (EC 1.8.1.4; RXN0-1132)
   enzyme: lipoate acetyltransferase N6-(dihydrolipoyl)lysine:NAD+ oxidoreductase, encoded by lpd (b0116); cofactors: FAD; inhibited by NADH; Km NAD+ 950 µM; evidence: experimental, PMID 12651118. Note: NADH acts both as a product inhibitor and by reducing a fraction of the enzyme to a catalytically inactive state [PMID 2498307].  Enzymatic activity of lipoamide dehydrogenase is generally measured using dihydrolipoamide as the substrate.
3. pyruvate + a [pyruvate dehydrogenase E2 protein] N6-lipoyl-L-lysine + H+ => a [pyruvate dehydrogenase E2 protein] N6-S-acetyldihydrolipoyl-L-lysine + CO2 (EC 1.2.4.1; RXN0-1134)
   enzyme: pyruvate:[dihydrolipoyllysine-residue acetyltransferase]-lipoyllysine 2-oxidoreductase, encoded by aceE (b0114); Km pyruvate 260.9 µM, pyruvate 515 µM; kcat pyruvate 37.9 /s; evidence: experimental, PMID 1445221

Genes (3): aceF, lpd, aceE
